# L-idonate 5-dehydrogenase (NAD+)
EC 1.1.1.366
Class: Oxidoreductases > Acting on the CH-OH group of donors > With NAD+ or NADP+ as acceptor
Systematic name: L-idonate:NAD+ oxidoreductase

Reaction
  L-idonate + NAD+ = 5-dehydro-D-gluconate + NADH + H+

Reactions in KEGG
  L-Idonate + NAD+ <=> 5-Dehydro-D-gluconate + NADH + H+ (R05683)

Substrates
  L-idonate; NAD+

Products
  5-dehydro-D-gluconate; NADH; H+

Comment
  Involved in the catabolism of ascorbate (vitamin C) to tartrate. No activity is observed with NADP+ (cf. EC 1.1.1.264, L-idonate 5-dehydrogenase).

Orthologs
  L-idonate 5-dehydrogenase (K19635)

History
  EC 1.1.1.366 created 2013

References
  DeBolt S et al. L-tartaric acid synthesis from vitamin C in higher plants. Proc Natl Acad Sci U S A 103:5608-13 (2006) PMID:16567629
